MNXR109611: dihydroclavaminate,2-oxoglutarate:oxygen oxidoreductase (desaturating)

Reaction: 2-oxoglutarate (MNXM1368744) + dihydroclavaminate (MNXM1739) + O2 (MNXM735438) = CO2 (MNXM13) + clavaminate (MNXM2359) + succinate (MNXM25) + H2O (WATER)
Mass and charge balanced.
Compounds:
- 2-oxoglutarate (MNXM1368744; chebi:16810), C5H4O5, charge -2, SMILES O=C([O-])CCC(=O)C(=O)[O-]
- dihydroclavaminate (MNXM1739; chebi:57301), C8H12N2O4, charge 0, SMILES [NH3+]CC[C@H]1O[C@H]2CC(=O)N2[C@@H]1C(=O)[O-]
- O2 (MNXM735438; chebi:15379), O2, charge 0, SMILES O=O
- CO2 (MNXM13; chebi:16526), CO2, charge 0, SMILES O=C=O
- clavaminate (MNXM2359; chebi:57300), C8H10N2O4, charge 0, SMILES [NH3+]C/C=C1\O[C@H]2CC(=O)N2[C@@H]1C(=O)[O-]
- succinate (MNXM25; chebi:30031), C4H4O4, charge -2, SMILES O=C([O-])CCC(=O)[O-]
- H2O (WATER; mnx:WATER), H2O, charge 0, SMILES [H]O[H]
EC numbers: 1.14.11.21 (clavaminate synthase)

The same reaction in each source database:
- KEGG R05469 (dihydroclavaminate,2-oxoglutarate:oxygen oxidoreductase (desaturating)): Dihydroclavaminic acid + Oxygen + 2-Oxoglutarate <=> Clavaminic acid + Succinate + CO2 + H2O
- MetaCyc RXN-6267: dihydroclavaminate + 2-oxoglutarate + dioxygen => clavaminate + CO2 + H2O + succinate
- Rhea 19785: dihydroclavaminate + 2-oxoglutarate + O2 = clavaminate + succinate + CO2 + H2O
- ModelSEED rxn03766 (dihydroclavaminate,2-oxoglutarate:oxygen oxidoreductase (desaturating); R05469; clavaminate synthase; clavaminate synthase 2; clavaminic acid synthase; deoxyamidinoproclavaminate,2-oxoglutarate:oxygen oxidoreductase (3-hydroxylating)): O2 + 2-Oxoglutarate + Dihydroclavaminate = H2O + CO2 + Succinate + Clavaminate
